# RNF170 (ring finger protein 170)

Organism: Homo sapiens
Source: UbiBrowser, known E3 ligase substrates

E3 family: RING

Substrates (2):
- TLR3 (toll like receptor 3): TLR3_HUMAN: Ubiquitinated by RNF170 at Lys-765 via 'Lys-48'-linked ubiquitin chains; PMID 31076723
- ITPR1 (inositol 1,4,5-trisphosphate receptor type 1): PMID 21610068
